A human signalling or metabolic network element (an asterisk marks a variant)

## Definition
FN1 -> (ITGA+ITGB) -> (PTK2+PXN+ILK) -> (TLN+ACTN1/4+VCN) -> (ACTB,ACTG1)

## Steps
(1) FN1 activates (ITGA+ITGB) ((ITGA1, ITGA2, ITGA2B, ITGA3, ITGA4, ITGA5, ITGA7, ITGA8, ITGA9, ITGA10, ITGA11, ITGAV)+(ITGB1, ITGB3, ITGB4, ITGB5, ITGB6, ITGB7, ITGB8)).
(2) (ITGA+ITGB) activates (PTK2+PXN+ILK).
(3) (PTK2+PXN+ILK) activates (TLN+ACTN1/4+VCN) ((TLN1, TLN2)+(ACTN1, ACTN4)+VCL).
(4) (TLN+ACTN1/4+VCN) activates (ACTB,ACTG1).

## Genes
- FN1; fibronectin 1 (GeneID 2335)
- ITGA1; integrin subunit alpha 1 (GeneID 3672)
- ITGA2; integrin subunit alpha 2 (GeneID 3673)
- ITGA2B; integrin subunit alpha 2b (GeneID 3674)
- ITGA3; integrin subunit alpha 3 (GeneID 3675)
- ITGA4; integrin subunit alpha 4 (GeneID 3676)
- ITGA5; integrin subunit alpha 5 (GeneID 3678)
- ITGA7; integrin subunit alpha 7 (GeneID 3679)
- ITGA8; integrin subunit alpha 8 (GeneID 8516)
- ITGA9; integrin subunit alpha 9 (GeneID 3680)
- ITGA10; integrin subunit alpha 10 (GeneID 8515)
- ITGA11; integrin subunit alpha 11 (GeneID 22801)
- ITGAV; integrin subunit alpha V (GeneID 3685)
- ITGB1; integrin subunit beta 1 (GeneID 3688)
- ITGB3; integrin subunit beta 3 (GeneID 3690)
- ITGB4; integrin subunit beta 4 (GeneID 3691)
- ITGB5; integrin subunit beta 5 (GeneID 3693)
- ITGB6; integrin subunit beta 6 (GeneID 3694)
- ITGB7; integrin subunit beta 7 (GeneID 3695)
- ITGB8; integrin subunit beta 8 (GeneID 3696)
- PTK2; protein tyrosine kinase 2 (GeneID 5747)
- PXN; paxillin (GeneID 5829)
- ILK; integrin linked kinase (GeneID 3611)
- TLN1; talin 1 (GeneID 7094)
- TLN2; talin 2 (GeneID 83660)
- ACTN1; actinin alpha 1 (GeneID 87)
- ACTN4; actinin alpha 4 (GeneID 81)
- VCL; vinculin (GeneID 7414)
- ACTB; actin beta (GeneID 60)
- ACTG1; actin gamma 1 (GeneID 71)

Name of this network: ITGA/B-TALIN/VINCULIN signaling pathway
KEGG network element N01080, Homo sapiens
Type: Reference

## Network maps
- Shigella (nt06182)

## Pathways
- Focal adhesion (hsa04510)

## References
- Bachir AI et al. Actin-Based Adhesion Modules Mediate Cell Interactions with the Extracellular Matrix and Neighboring Cells. Cold Spring Harb Perspect Biol 9:a023234 (2017) PMID:28679638
